Polypeptide chain elongation in Xanthomonas citri pv. citri (strain 306)

Class: Protein biosynthesis

Member: Elongation factor P, gene efp (XAC2380), UniProt Q8PJZ7
  Location: Cytoplasm
  Function: Involved in peptide bond synthesis. Alleviates ribosome stalling that occurs when 3 or more consecutive Pro residues or the sequence PPG is present in a protein, possibly by augmenting the peptidyl transferase activity of the ribosome. Modification of Lys-34 is required for alleviation.
  Evidence for the pathway: by sequence model
Member: Elongation factor protein EfpL, gene efpL (XAC1849), UniProt Q8PLF1
  Location: Cytoplasm
  Function: Involved in peptide bond synthesis. Alleviates ribosome stalling at di-proline-containing sequences; in rare cases stalled nascent peptides lacking di-Pro can also be rescued.
  Evidence for the pathway: by sequence model
